Esr1 (MGI:MGI:1352467)
Organism: Mus musculus
Type: Gene Ontology causal activity model

Annotated activities:
- Esr1 has ATPase binding [sequence orthology: PMID 12058073]
- Esr1 has chromatin binding; input Ccnd1; occurs in glandular secretory epithelial cell; occurs in uterine gland [direct assay: PMID 18202148]
- Esr1 has chromatin binding; input Il6 [direct assay: PMID 24332041]
- Esr1 has chromatin binding; input Mmp7; occurs in glandular secretory epithelial cell; occurs in uterine gland [direct assay: PMID 18202148]
- Esr1 has chromatin binding; input Myc; occurs in glandular secretory epithelial cell; occurs in uterine gland [direct assay: PMID 18202148]
- Esr1 has chromatin binding; input Ltf; occurs in glandular secretory epithelial cell; occurs in uterine gland [direct assay: PMID 18202148]
- Esr1 has chromatin binding; input Cdkn1a; occurs in glandular secretory epithelial cell; occurs in uterine gland [direct assay: PMID 18202148]
- Esr1 has chromatin binding; input Pgr; occurs in glandular secretory epithelial cell; occurs in uterine gland [direct assay: PMID 18202148]
- Esr1 acts causally upstream of or within regulation of branching involved in prostate gland morphogenesis [mutant phenotype: PMID 15665095, PMID 18755802]
- Esr1 acts causally upstream of or within epithelial cell development (occurs in seminiferous tubule epithelium; results in development of epithelial cell) [mutant phenotype: PMID 18755802]
- Esr1 acts causally upstream of or within prostate epithelial cord elongation [mutant phenotype: PMID 18535112]
- Esr1 acts causally upstream of or within androgen metabolic process (occurs in serum) [mutant phenotype: PMID 18755802]
- Esr1 acts causally upstream of or within uterus development (results in development of uterus) [genetic interaction: PMID 10976058]
- Esr1 acts causally upstream of or within vagina development (results in development of vagina) [genetic interaction: PMID 10976058]
- Esr1 acts causally upstream of or within prostate epithelial cord arborization involved in prostate glandular acinus morphogenesis [mutant phenotype: PMID 18535112]
- Esr1 acts causally upstream of or within positive regulation of fibroblast proliferation [mutant phenotype: PMID 18755802]
- Esr1 acts causally upstream of or within regulation of inflammatory response [mutant phenotype: PMID 22659029]
- Esr1 acts causally upstream of or within regulation of apoptotic process (occurs in uterus) [mutant phenotype: PMID 17901126]
- Esr1 acts causally upstream of or within cellular response to estrogen stimulus (occurs in uterus; occurs in epithelial cell) [mutant phenotype: PMID 17901126]
- Esr1 acts causally upstream of or within regulation of toll-like receptor signaling pathway [mutant phenotype: PMID 22659029]
- Esr1 acts causally upstream of or within male gonad development (results in development of seminiferous tubule epithelium) [mutant phenotype: PMID 18755802]
- Esr1 acts causally upstream of or within mammary gland alveolus development (results in development of mammary gland alveolus) [mutant phenotype: PMID 10919287]
- Esr1 acts causally upstream of or within mammary gland branching involved in pregnancy [mutant phenotype: PMID 10919287]
- Esr1 acts causally upstream of or within epithelial cell proliferation involved in mammary gland duct elongation (occurs in mammary gland epithelium; acts on population of epithelial cell) [mutant phenotype: PMID 12021201]
- Esr1 acts causally upstream of or within positive regulation of transcription by RNA polymerase II [mutant phenotype, sequence orthology: PMID 11544182, PMID 17901126]
- Esr1 acts causally upstream of or within regulation of DNA-templated transcription [direct assay: PMID 15322135]
- Esr1 acts causally upstream of or within antral ovarian follicle growth (occurs in ovary follicle) [mutant phenotype: PMID 10976058]
- Esr1 has nuclear receptor activity [direct assay: PMID 15322135]
- Esr1 has protein binding; input Slc30a9 [physical interaction: PMID 15988012]
- Esr1 has protein binding; input Ctnnb1 [physical interaction: PMID 18202148]
- Esr1 has protein binding; input Tcf7l1 [physical interaction: PMID 18202148]
- Esr1 has protein binding; input Fam120b [physical interaction: PMID 17595322]
- Esr1 has protein binding; input Lef1 [physical interaction: PMID 18202148]
Other statements:
- Esr1 (located in cytoplasm (part of amygdala)) [direct assay: PMID 14552897]
- Esr1 (located in cytoplasm (part of ovary)) [direct assay: PMID 12845704]
- Esr1 (located in nucleus (part of amygdala)) [direct assay: PMID 14502087]
- Esr1 (located in nucleus (part of glandular secretory epithelial cell; part of uterine gland)) [direct assay: PMID 18202148]
- Esr1 (located in nucleus (part of mammary gland epithelium; part of columnar/cuboidal epithelial cell)) [direct assay: PMID 11897499]
- Esr1 (located in nucleus (part of mammary gland epithelium; part of epithelial cell)) [direct assay: PMID 17065319]
- Esr1 (located in nucleus (part of ovary)) [direct assay: PMID 12845704]
- Esr1 (located in nucleus) [direct assay: PMID 8999954]